TSC10 (3-ketodihydrosphingosine reductase TSC10, P38342), Saccharomyces cerevisiae S288c

Lipid metabolism enzyme curated in SwissLipids (SLP:000001843). Curated reactions: 1.

- 3-oxosphinganine + H+ + NADPH => NADP+ + sphinganine [RHEA:22642]